Drug group: Mecasermin
KEGG drug group DG01359

Members
* D03297  Mecasermin (USAN/INN); Mecasermin (genetical recombination) (JAN)  <JP/US>
* D04870  Mecasermin rinfabate (USAN/INN)
